Organism: Homo sapiens

Regulation collected from pathway and interaction resources:
1. Small molecules without a cited paper, each acts on [this gene product]: 5978 [CancerDrugsDB]

Intercellular roles and location: ecm, ecm regulator, extracellular, intracellular, receptor, secreted

Target: SULF2
Identifier: Q8IWU5
Protein name: Extracellular sulfatase Sulf-2